MNXR182595: NTPase

Reaction: H(+) + ADP + phosphate = dGTP + H2O
Mass and charge balanced.
Compounds:
- H(+) (MNXM1; mnx:PROTON), H, charge 1, SMILES [H+]
- ADP (MNXM40333; chebi:456216), C10H12N5O10P2, charge -3, SMILES NC1=NC=NC2=C1N=CN2[C@@H]1O[C@H](COP(=O)([O-])OP(=O)([O-])[O-])[C@@H](O)[C@H]1O
- phosphate (MNXM9; chebi:43474), HO4P, charge -2, SMILES [H]OP(=O)([O-])[O-]
- dGTP (MNXM344; chebi:61429), C10H12N5O13P3, charge -4, SMILES NC1=NC2=C(N=CN2[C@H]2C[C@H](O)[C@@H](COP(=O)([O-])OP(=O)([O-])OP(=O)([O-])[O-])O2)C(=O)N1
- H2O (WATER; mnx:WATER), H2O, charge 0, SMILES [H]O[H]
EC numbers: 3.6.1.15 (nucleoside-triphosphate phosphatase)

The same reaction in each source database:
- ModelSEED rxn38902 (NTPase; NUCLEOSIDE-TRIPHOSPHATASE-RXN.c.chlamyexp.ADP_DGTP; Nucleoside 5-triphosphatase; Nucleoside triphosphate hydrolase; Nucleoside triphosphate phosphohydrolase; Nucleoside-5-triphosphate phosphohydrolase; Nucleoside-triphosphatase): H2O + dGTP = ADP + Phosphate + H+
